(4Z,8Z)-4,8-dimethyl-12-oxotrideca-4,8-dienal (cpd33315) in ModelSEED biochemistry

formula C15H24O2, charge 0, mass 236.353; SMILES CC(=O)CC/C=C(/C)CC/C=C(/C)CCC=O; InChIKey WFSIQNRAWDRWLN-RDBXOABQSA-N

Synonyms: 12- oxo-4,8-dimethyl-trideca-4,8-diene-1-al; ODTD

MetaCyc CPD-20487; ChEBI 139337

Formed in:
- O2 + cis-14-isoprene <=> (4Z,8Z)-4,8-dimethyl-12-oxotrideca-4,8-dienal (rxn41912, EC 1.13.11.85)
- O2 + [cis-1,4-isoprene](n) <=> (4Z,8Z)-4,8-dimethyl-12-oxotrideca-4,8-dienal + cis-1,4-isoprene(n-3) (rxn53989)